Text mining of the figure suggests these Homo sapiens genes: CDKN2A, BDKRB2, TMEM37, COL1A2, BIN2, ZNF346, COL1A1, TF

Caption: . Genes encoding enzyme commission in plant hormone transduction pathway were down-regulated (green), up-regulated (red), and both up- and down-regulated (blue) in the transcriptome of susceptible mutant M14 compared to the resistant WT genotype.
Paper: Differential gene expression in leaf tissues between mutant and wild-type genotypes response to late leaf spot in peanut (Arachis hypogaea L.). Suoyi Han, et al. PLoS One. 2017;12(8):e0183428. PMC5571927, Fig 7
Pathway figure: Differential gene expression in leaf tissues between mutant and wild-type genotypes response to late leaf spot in peanut (Arachis hypogaea L.)
